Relations of Homo sapiens CAMK2N2 in HumanCyc, through Pathway Commons
The pairs below are inferred automatically from reactions and complexes. Any citations are for those, not for the pair itself.

CAMK2N2 catalyses a step that follows the step catalysed by OGA [PMID 11788610].